microRNA: hsa-miR-6889-3p
Species: Homo sapiens
Database: miRTarBase
Content: experimentally tested microRNA to target interactions; genes are those of the organism named

Weak evidence from HITS-CLIP, PMID 19536157 (6):
- AJAP1 (adherens junctions associated protein 1)
- ASB11 (ankyrin repeat and SOCS box containing 11)
- EHHADH (enoyl-CoA hydratase and 3-hydroxyacyl CoA dehydrogenase)
- KBTBD11 (kelch repeat and BTB domain containing 11)
- TMEM151B (transmembrane protein 151B)
- ZBTB46 (zinc finger and BTB domain containing 46)

Weak evidence from HITS-CLIP, PMID 23313552 (11):
- BAMBI (BMP and activin membrane bound inhibitor)
- ZNF878 (zinc finger protein 878)
- ZNF446 (zinc finger protein 446)
- GDPD5 (glycerophosphodiester phosphodiesterase domain containing 5)
- NT5C2 (5'-nucleotidase, cytosolic II)
- DCAF7 (DDB1 and CUL4 associated factor 7)
- ZNF852 (zinc finger protein 852)
- ZNHIT6 (zinc finger HIT-type containing 6)
- LIMD1 (LIM domain containing 1)
- B4GALT1 (beta-1,4-galactosyltransferase 1)
- TIPIN (TIMELESS interacting protein)

Weak evidence from HITS-CLIP, PMID 23706177 (1):
NUP205

Weak evidence from HITS-CLIP, PMID 23824327 (12):
FAM163A CYP24A1 KCNJ11 TRAPPC2 ZNF561 MOB3C MED28 STRN PVRIG DICER1 AMER3 CCR5

Weak evidence from HITS-CLIP, PMID 27418678 (1):
- HSBP1 (heat shock factor binding protein 1)

Weak evidence from PAR-CLIP, PMID 20371350 (6):
- B4GALNT4 (beta-1,4-N-acetyl-galactosaminyltransferase 4)
- LMNB1 (lamin B1)
- CELF1 (CUGBP Elav-like family member 1)
- GPR137B (G protein-coupled receptor 137B)
- RPL36A-HNRNPH2 (RPL36A-HNRNPH2 readthrough)
- TTLL5 (tubulin tyrosine ligase like 5)

Weak evidence from PAR-CLIP, PMID 21572407 (4):
MYLIP, GDE1, HNRNPDL, CLIP4

Weak evidence from PAR-CLIP, PMID 22012620 (1):
- MTRNR2L5 (MT-RNR2 like 5 (pseudogene))

Weak evidence from PAR-CLIP, PMID 23446348 (23):
- ABRAXAS1 (abraxas 1, BRCA1 A complex subunit)
- ARLN (allregulin)
- C3 (complement C3)
- CLK4 (CDC like kinase 4)
- COMTD1 (catechol-O-methyltransferase domain containing 1)
- EIF3F (eukaryotic translation initiation factor 3 subunit F)
- FIG4 (FIG4 phosphoinositide 5-phosphatase)
- GABPB1 (GA binding protein transcription factor subunit beta 1)
- GPR157 (G protein-coupled receptor 157)
- HSPA4L (heat shock protein family A (Hsp70) member 4 like)
- HSPE1-MOB4 (HSPE1-MOB4 readthrough)
- IMPA1 (inositol monophosphatase 1)
- IVD (isovaleryl-CoA dehydrogenase)
- KCNK6 (potassium two pore domain channel subfamily K member 6)
- KIF1C (kinesin family member 1C)
- MIOX (myo-inositol oxygenase)
- MOB4 (MOB family member 4, phocein)
- PLA2G12A (phospholipase A2 group XIIA)
- RESF1 (retroelement silencing factor 1)
- TMCO1 (transmembrane and coiled-coil domains 1)
- TMEM59 (transmembrane protein 59)
- TRPM1 (transient receptor potential cation channel subfamily M member 1)
- ZNF563 (zinc finger protein 563)

Weak evidence from PAR-CLIP, PMID 23592263 (3):
- DNAJC8 (DnaJ heat shock protein family (Hsp40) member C8)
- SRSF3 (serine and arginine rich splicing factor 3)
- CSRP2 (cysteine and glycine rich protein 2)

Weak evidence from PAR-CLIP, PMID 23708386 (2):
METTL24, NDUFC2-KCTD14

Weak evidence from PAR-CLIP, PMID 24398324 (1):
- SKIL (SKI like proto-oncogene)

Weak evidence from PAR-CLIP, PMID 26701625 (5):
- USP22 (ubiquitin specific peptidase 22)
- BAK1 (BCL2 antagonist/killer 1)
- SMAD5 (SMAD family member 5)
- HCAR1 (hydroxycarboxylic acid receptor 1)
- HDAC7 (histone deacetylase 7)

Weak evidence from PAR-CLIP, PMID 27292025 (7):
- SLC30A4 (solute carrier family 30 member 4)
- ERCC1 (ERCC excision repair 1, endonuclease non-catalytic subunit)
- RPL18A (ribosomal protein L18a)
- RTCB (RNA 2',3'-cyclic phosphate and 5'-OH ligase)
- MSMO1 (methylsterol monooxygenase 1)
- CEP57 (centrosomal protein 57)
- ZNF70 (zinc finger protein 70)
